Organism: Homo sapiens

Ligands in cell-cell communication lists:
- GNAS (Protein ALEX): listed by CellTalkDB, EMBRACE (via LIANA), LIANA consensus, LRdb, NicheNet v2, OmniPath ligrecextra, Ramilowski 2015, iTALK; putative; stimulation; PMID 32196115, 9228084, 21406690, 29292367
- GNAI2 (Guanine nucleotide-binding protein G(i) subunit alpha-2): listed by CellTalkDB, EMBRACE (via LIANA), LIANA consensus, LRdb, OmniPath ligrecextra, Ramilowski 2015, iTALK; putative; inhibition; PMID 32196115

Receptor: ADCY9
Protein name: Adenylate cyclase type 9